methamidophos
Drosophila melanogaster, Comparative Toxicogenomics Database, MeSH C014655

Methamidophos results in decreased activity of protein:
- Ace (PMID 15522598)

Methamidophos results in decreased activity of protein mutant form:
- Ace (PMID 15522598)
